GRIN3B (glutamate receptor, ionotropic, N-methyl-D-aspartate 3B)
Signalling relations curated in SPIKE. Organism: Homo sapiens.

- Member of: GRIN (family)